# Lipid A palmitoyltransferase PagP (gene PAGP, UniProt Q5PM92, HMDBP13712); also called Lipid A acylation protein

Organism: Salmonella enterica subsp. enterica serovar Paratyphi A str. ATCC 9150
EC: 2.3.1.251
Specific function: Transfers a palmitate residue from the sn-1 position of a phospholipid to the N-linked hydroxymyristate on the proximal unit of lipid A or its precursors.
Domains: PagP (PF07017)

## Associated metabolites
Lipid IVA

## Pathways
Cationic antimicrobial peptide (CAMP) resistance (map01503); Lipopolysaccharide biosynthesis (map00540)

## Gene Ontology
Biological process: lipid A biosynthetic process
Cellular component: cell outer membrane
Molecular function: O-palmitoyltransferase activity

## References
PMID 15531882